# References for The Staphylococcus Pyogenic Enterotoxin (SPE) Family (TC 1.C.128)

al Bustan, M.A., E.E. Udo, and T.D. Chugh. (1996). Nasal carriage of enterotoxin-producing Staphylococcus aureus among restaurant workers in Kuwait City. Epidemiol Infect 116: 319-322.
Di Bella, S., B. Marini, G. Stroffolini, N. Geremia, D.R. Giacobbe, F. Campanile, M. Bartoletti, G. Alloisio, L. Di Risio, G. Viglietti, L. Principe, V. Costantino, M. Busetti, V. Zerbato, F. Mearelli, G. Biolo, A. Nunnari, C.M. Cafiero, and A. di Masi. (2025). The virulence toolkit of Staphylococcus aureus: a comprehensive review of toxin diversity, molecular mechanisms, and clinical implications. Eur J Clin Microbiol Infect Dis 44: 1797-1816.
Johnson, W.L., M. Sohn, C.F. Woeller, and R.A.F. Wozniak. (2023). Staphylococcal Enterotoxins Promote Virulence in Bacterial Keratitis. Invest Ophthalmol Vis Sci 64: 5.
Notermans, S., W.J. van Leeuwen, J. Dufrenne, and P.D. Tips. (1983). Serum antibodies to enterotoxins produced by Staphylococcus aureus with special reference to enterotoxin F and toxic shock syndrome. J Clin Microbiol 18: 1055-1060.
Schwendimann, L., D. Merda, T. Berger, S. Denayer, C. Feraudet-Tarisse, A.J. Kläui, S. Messio, M.Y. Mistou, Y. Nia, J.A. Hennekinne, and H.U. Graber. (2021). Staphylococcal Enterotoxin Gene Cluster: Prediction of Enterotoxin (SEG and SEI) Production and of the Source of Food Poisoning on the Basis of Saβ Typing. Appl. Environ. Microbiol. 87: e0266220.
Wiśniewski, P., J. Gajewska, A. Zadernowska, and W. Chajęcka-Wierzchowska. (2023). Identification of the Enterotoxigenic Potential of spp. from Raw Milk and Raw Milk Cheeses. Toxins (Basel) 16:.